Reaction: 2-oxoglutarate + O2 + 7-[(3S)-(3-Amino-3-carboxypropyl)]wyosine in tRNA(Phe) = CO2 + succinate + 7-(2-Hydroxy-3-amino-3-carboxypropyl)wyosine in tRNA(Phe)
Not balanced or not checked.

The same reaction in each source database:
- ModelSEED: O2 + 2-Oxoglutarate + 7-[(3S)-(3-Amino-3-carboxypropyl)]wyosine in tRNA(Phe) = CO2 + Succinate + H+ + 7-(2-Hydroxy-3-amino-3-carboxypropyl)wyosine in tRNA(Phe)

Names: tRNAPhe 7-(3-amino-3-carboxypropyl)wyosine37,2-oxoglutarate:oxygen oxidoreductase (2-hydroxylating); tRNA(Phe) (7-(3-amino-3-carboxypropyl)wyosine(37)-C(2))-hydroxylase
EC numbers: 1.14.11.42 (tRNA(Phe) (7-(3-amino-3-carboxypropyl)wyosine(37)-C(2))-hydroxylase)
Source identifiers: ModelSEED rxn40298
MetaNetX MNXR183432
